# CARM1

Organism: Anopheles gambiae
Source: iPTMnet
Note: the organism is that of the substrates

Substrates (methylation sites) (1):
- Art4 (arginine methyltransferase 4): R478 (UniProt); PMID 19472346
